Pathway figure: Hippo signaling pathway is a key regulator of cellular and systemic metabolism, maintaining organ size and tissue homeostasis by controlling cell proliferation, survival and regeneration
Paper: Advances in research on the carcinogenic mechanisms and therapeutic potential of YAP1 in bladder cancer (Review). Tianyu Huang, et al. Oncol Rep. 2025 Jan;53(1). PMC11599795, F1
Text mining of the figure suggests these Homo sapiens genes: MST1, SAV1, LATS2, LATS1, YAP1

Caption: Hippo signaling pathway is a key regulator of cellular and systemic metabolism, maintaining organ size and tissue homeostasis by controlling cell proliferation, survival and regeneration. When the Hippo signaling pathway is activated (in the ‘ON’ state), MST1/2 kinases phosphorylate LATS1/2, which in turn promotes the phosphorylation of YAP/TAZ. This leads to the retention of YAP/TAZ in the cytoplasm and/or their degradation via the proteasome pathway, thereby inhibiting their transcriptional co-activator activity. Conversely, when the Hippo signaling pathway is inactivated (in the ‘OFF’ state), dephosphorylated YAP/TAZ can freely translocate to the nucleus, where they bind to the TEAD family of transcription factors and activate the expression of a range of genes involved in cell growth, proliferation, and survival. MST, macrophage-stimulating; LATS1/2, large tumor suppressor kinase 1/2; YAP, Yes-associated protein; TAZ, transcriptional co-activator with PDZ-binding motif; TEAD, TEA domain; SAV1, Salvador family WW domain-containing protein 1; MOB1, MOB kinase activator 1; P, phosphorylated
